Pathway figure: Stepwise pathway for secondary siRNA biogenesis and spreading of methylation
Paper: A stepwise pathway for biogenesis of 24-nt secondary siRNAs and spreading of DNA methylation. Lucia Daxinger, et al. EMBO J. 2009 Jan 7;28(1):48-57. PMC2633084, Figure 6
Automatic matches of the figure's words to Homo sapiens gene names (unchecked): FBXW7, DRD1, AGO4

Caption: Stepwise pathway for secondary siRNA biogenesis and spreading of methylation. Proteins whose functions have been demonstrated in this study are shown in white letters on dark boxes. Top: in non-silenced plants containing the target locus (T) only, the targeted enhancer region (black box) is unmethylated and the nascent RNA, which normally does not interfere with GFP expression, is presumably transcribed by Pol II because it is still detectable in an nrpd1 mutant. Bottom: in the presence of the silencer locus (S), GFP expression is silenced by primary RdDM (blue ‘m'), which is induced by hairpin-derived, DCL3-dependent 24-nt primary siRNAs (blue dashes). Primary RdDM attracts the secondary siRNA-generating machinery, which includes Pol IV, RDR2 and DCL3. In this model, Pol IV transcribes the methylated template to produce the nascent RNA, which is copied and diced by RDR2 and DCL3, respectively, to produce 24-nt secondary siRNAs (red dashes) that guide secondary RdDM (red ‘m') in the downstream region (black shade). Pol IV may also transcribe the double-stranded RNA to sustain secondary siRNA production once the cycle is initiated (). In both cases, Pol IV transcribes a precursor of secondary siRNAs. Whether AGO cleavage of the nascent RNA is required to provide substrates for RDR2 is still not known. siRNA-guided de novo methylation requires DRD1, DMS3 and Pol V () and is presumably catalysed by DRM2 ().
